# rno-miR-96-3p

Organism: Rattus norvegicus
Source: miRTarBase
Content: experimentally tested microRNA to target interactions; genes are those of the organism named

Repressed targets with strong evidence (1):
- Gas5 (growth arrest specific 5): Luciferase reporter assay, Western blotting, qRT-PCR; PMID 33195407; Luciferase reporter assay, Western blotting, qRT-PCR (site AATGGAACGGTTGTAA); PMID 33195407
